# RISC loading complex subunits
Organism: Homo sapiens
Source: HGNC, mainclass

Members (8):
AGO1, AGO2, AGO3, AGO4, DICER1, PRKRA, SND1, TARBP2